Measured equilibrium constants and enthalpies of enzyme-catalysed reactions
phosphocreatine(aq) + H2O(l) = creatine(aq) + orthophosphate(aq)
  Gellert M.; Sturtevant J.M.; J. Am. Chem. Soc.; 82 1497 (1960). Method: calorimetry. Buffer: Tris (0.045 mol dm-3).
  - ΔH -37.4 kJ/mol, T 298.15 K, pH 8.0

Thermodynamics of the reactions of creatine kinase and myosin ATPase (EC 2.7.3.2 & 2.7.3.2), NIST TECRDB.